acetyl-CoA hydrolase (ACH1, UniProt P32316)

Organism: Saccharomyces cerevisiae S288C
EC: 3.1.2.1

Function:
Presumably involved in regulating the intracellular acetyl-CoA pool for fatty acid and cholesterol synthesis and fatty acid oxidation. It may be involved in overall regulation of acetylation during melatonin synthesis.

Reactions catalysed:
Acetyl-CoA + Water => Coenzyme A + Acetic acid